# VanR regulon

Organism: Pseudomonas aeruginosa PAO1
Source: RegPrecise 3
Regulator type: Transcription factor
Regulation mode: repressor
Size: 3 genes in 2 operons
Method: comparative genomics reconstruction; positions are relative to the first gene's start codon

Regulated operons:
Operon vanA-vanB
  Sites: ATTGGATCCATT at -222 (score 5.4); ATTGGATCCAAT at -38 (score 5.5); AGAGGATCCGAC at -13 (score 3.5)
  vanA (PA4904): Vanillate O-demethylase oxygenase subunit (EC 1.14.13.82)
  vanB (PA4905): Flavodoxin reductases (ferredoxin-NADPH reductases) family 1; Vanillate O-demethylase oxidoreductase (EC 1.14.13.-)
Operon vanK
  Site: AATGGATCCAAT at -168 (score 5.4)
  vanK (PA4903): 4-hydroxybenzoate/vanillate transporter

Biological process: Vanillate utilization
Effector: Vanillate
Regulator family: GntR/Others
Regulator locus tag: PA4906
Regulog: VanR - Pseudomonadaceae
